4-toluic acid
Homo sapiens, Comparative Toxicogenomics Database, MeSH C009504

Interactions in context:
- ALB protein binds to and affects the transport of 4-toluic acid (PMID 8831264)
